Attenuation of Excess TNFA Release in Crohn’s Disease by Silencing of iRHOMs 1/2 and the Restoration of TGFB Mediated Immunosuppression Through Modulation of TACE Trafficking
Attenuation of Excess TNF-α Release in Crohn’s Disease by Silencing of iRHOMs 1/2 and the Restoration of TGF-β Mediated Immunosuppression Through Modulation of TACE Trafficking. Taylor J. Louis, et al. Front Immunol. 2022;13:887830. PMC9108260, F11

Inhibitory rhomboid proteins (iRHOM1/2) regulate TNF-α converting enzyme (TACE) membrane trafficking. Macrophages recognize M. paratuberculosis ManLAM through toll-like 2 receptors (TLR-2) and external mannose receptors (EMR). Upon binding, the p38 MAPK pathway is activated, which facilitates TACE trafficking from the ER to the cell surface via iRHOM1/2 regulation. Increasing TACE activity cleaves transmembranous TNF-α and induces TGFβRII shedding, which exacerbates inflammation and attenuates TGF-β signaling pathway. Silencing iRHOM1/2 downregulates TACE trafficking and maturation, which consequently decreases TNF-α cleavage and restores TGF-β signaling pathway.
